RHEA:40323: 1-octadecanoyl-2-(5Z,8Z,11Z,14Z-eicosatetraenoyl)-sn-glycerol + ATP = 1-octadecanoyl-2-(5Z,8Z,11Z,14Z-eicosatetraenoyl)-sn-glycero-3-phosphate + ADP + H(+)

Left side:
- 1-octadecanoyl-2-(5Z,8Z,11Z,14Z-eicosatetraenoyl)-sn-glycerol [1-stearoyl-2-arachidonoyl-sn-glycerol]: CHEBI:75728; formula C41H72O5, charge 0; SMILES CCCCC/C=C\C/C=C\C/C=C\C/C=C\CCCC(=O)O[C@@H](CO)COC(=O)CCCCCCCCCCCCCCCCC
- ATP [ATP(4−)]: CHEBI:30616; formula C10H12N5O13P3, charge -4; SMILES Nc1ncnc2c1ncn2[C@@H]1O[C@H](COP(=O)([O-])OP(=O)([O-])OP(=O)([O-])[O-])[C@@H](O)[C@H]1O
Right side:
- 1-octadecanoyl-2-(5Z,8Z,11Z,14Z-eicosatetraenoyl)-sn-glycero-3-phosphate [1-stearoyl-2-arachidonoyl-sn-glycero-3-phosphate(2−)]: CHEBI:77091; formula C41H71O8P, charge -2; SMILES CCCCC/C=C\C/C=C\C/C=C\C/C=C\CCCC(=O)O[C@H](COC(=O)CCCCCCCCCCCCCCCCC)COP(=O)([O-])[O-]
- ADP [ADP(3−)]: CHEBI:456216; formula C10H12N5O10P2, charge -3; SMILES Nc1ncnc2c1ncn2[C@@H]1O[C@H](COP(=O)([O-])OP(=O)([O-])[O-])[C@@H](O)[C@H]1O
- H(+) [hydron]: CHEBI:15378; formula H, charge 1; SMILES [H+]
Reaction SMILES (left to right): CCCCC/C=C\C/C=C\C/C=C\C/C=C\CCCC(=O)O[C@@H](CO)COC(=O)CCCCCCCCCCCCCCCCC.NC1=NC=NC2=C1N=CN2[C@@H]1O[C@H](COP(=O)([O-])OP(=O)([O-])OP(=O)([O-])[O-])[C@@H](O)[C@H]1O>>CCCCC/C=C\C/C=C\C/C=C\C/C=C\CCCC(=O)O[C@H](COC(=O)CCCCCCCCCCCCCCCCC)COP(=O)([O-])[O-].NC1=NC=NC2=C1N=CN2[C@@H]1O[C@H](COP(=O)([O-])OP(=O)([O-])[O-])[C@@H](O)[C@H]1O.[H+]
Status: approved, chemically balanced.
Gene Ontology function: GO:0004143 ATP-dependent diacylglycerol kinase activity
Specific form of: a 1,2-diacyl-sn-glycerol + ATP = a 1,2-diacyl-sn-glycero-3-phosphate + ADP + H(+) (RHEA:10272)

Enzymes curated in Swiss-Prot (25 proteins, 6 organisms):
- Arabidopsis thaliana (Mouse-ear cress): DGK2, Diacylglycerol kinase 2 (Q9FFN7; physiological direction left-to-right; experimental; PMID:14665624)
- Homo sapiens (Human): DGKI, Diacylglycerol kinase iota (O75912; physiological direction left-to-right; experimental; PMID:9830018); DGKA, Diacylglycerol kinase alpha (P23743; physiological direction left-to-right; experimental; PMID:15544348, PMID:2175712); DGKG, Diacylglycerol kinase gamma (P49619; physiological direction left-to-right; experimental; PMID:8034597); DGKE, Diacylglycerol kinase epsilon (P52429; physiological direction left-to-right; experimental; PMID:15544348, PMID:18004883, PMID:19744926, PMID:21477596, PMID:22108654, PMID:23949095); DGKQ, Diacylglycerol kinase theta (P52824; physiological direction left-to-right; experimental; PMID:9099683); DGKZ, Diacylglycerol kinase zeta (Q13574; physiological direction left-to-right; experimental; PMID:15544348, PMID:18004883, PMID:19744926, PMID:22108654, PMID:8626588, PMID:9159104); DGKD, Diacylglycerol kinase delta (Q16760; physiological direction left-to-right; experimental; PMID:17880279); DGKB, Diacylglycerol kinase beta (Q9Y6T7; physiological direction left-to-right; by similarity)
- Rattus norvegicus (Rat): Dgkq, Diacylglycerol kinase theta (D3ZEY4; physiological direction left-to-right; by similarity); Dgki, Diacylglycerol kinase iota (F1MAB7; physiological direction left-to-right; experimental; PMID:15024004); Dgkz, Diacylglycerol kinase zeta (O08560; physiological direction left-to-right; by similarity); Dgkg, Diacylglycerol kinase gamma (P49620; physiological direction left-to-right; experimental; PMID:7809169); Dgkb, Diacylglycerol kinase beta (P49621; physiological direction left-to-right; experimental; PMID:7689223); Dgka, Diacylglycerol kinase alpha (P51556; physiological direction left-to-right; by similarity)
- Sus scrofa (Pig): DGKA, Diacylglycerol kinase alpha (P20192; physiological direction left-to-right; experimental; PMID:8034597)
- Bos taurus (Bovine): DGKA, Diacylglycerol kinase alpha (A0JN54; physiological direction left-to-right; by similarity)
- Mus musculus (Mouse): Dgki, Diacylglycerol kinase iota (D3YWQ0; physiological direction left-to-right; by similarity); Dgkd, Diacylglycerol kinase delta (E9PUQ8; physiological direction left-to-right; by similarity); Dgka, Diacylglycerol kinase alpha (O88673; physiological direction left-to-right; by similarity); Dgkb, Diacylglycerol kinase beta (Q6NS52; physiological direction left-to-right; by similarity); Dgkq, Diacylglycerol kinase theta (Q6P5E8; physiological direction left-to-right; by similarity); Dgkz, Diacylglycerol kinase zeta (Q80UP3; physiological direction left-to-right; by similarity); Dgkg, Diacylglycerol kinase gamma (Q91WG7; physiological direction left-to-right; by similarity); Dgke, Diacylglycerol kinase epsilon (Q9R1C6; physiological direction left-to-right; by similarity)

Literature: PMID:19744926, PMID:21477596, PMID:8034597, PMID:18004883, PMID:9830018, PMID:8626588, PMID:9159104
